type IV secretion system protein VirB7
KEGG ortholog K03202
Symbol: virB7, lvhB7

Pathways:
Bacterial secretion system (map03070)

Functional classification:
KEGG Orthology (KO) > Brite Hierarchies > Protein families: signaling and cellular processes > Secretion system
Secretion system > Type IV secretion system > Conjugal DNA-protein transfer (VirB/D) protein

Cross-references:
TC: 3.A.7

References:
Shirasu K et al. Characterization of the virB operon of an Agrobacterium tumefaciens Ti plasmid: nucleotide sequence and protein analysis. Mol Microbiol 4:1153-63 (1990) PMID:2233252
